trimethylene-bis(4-hydroxyiminomethylpyridinium)
Rattus norvegicus, Comparative Toxicogenomics Database, MeSH C106320

Interactions in context:
- [Ketamine co-treated with Midazolam co-treated with Valproic Acid] inhibits the reaction [[Sarin co-treated with [Atropine co-treated with trimethylene-bis(4-hydroxyiminomethylpyridinium)]] results in increased expression of TSPO protein] (PMID 33823148)
- [Sarin co-treated with [Atropine co-treated with trimethylene-bis(4-hydroxyiminomethylpyridinium)]] results in increased expression of TSPO protein (PMID 33823148)

Effects on cell and tissue processes:
- [Ketamine co-treated with Midazolam co-treated with Valproic Acid] inhibits the reaction [[Sarin co-treated with [Atropine co-treated with trimethylene-bis(4-hydroxyiminomethylpyridinium)]] results in increased microglial cell proliferation], in Piriform Cortex (PMID 33823148)
- [Ketamine co-treated with Midazolam co-treated with Valproic Acid] inhibits the reaction [[Sarin co-treated with [Atropine co-treated with trimethylene-bis(4-hydroxyiminomethylpyridinium)]] results in increased microglial cell proliferation], in Frontal Lobe (PMID 33823148)
- [Ketamine co-treated with Midazolam co-treated with Valproic Acid] inhibits the reaction [[Sarin co-treated with [Atropine co-treated with trimethylene-bis(4-hydroxyiminomethylpyridinium)]] results in increased microglial cell proliferation], in Thalamus (PMID 33823148)
- [Ketamine co-treated with Midazolam co-treated with Valproic Acid] inhibits the reaction [[Sarin co-treated with [Atropine co-treated with trimethylene-bis(4-hydroxyiminomethylpyridinium)]] results in increased microglial cell proliferation], in CA1 Region, Hippocampal (PMID 33823148)
- [Ketamine co-treated with Midazolam co-treated with Valproic Acid] inhibits the reaction [[Sarin co-treated with [Atropine co-treated with trimethylene-bis(4-hydroxyiminomethylpyridinium)]] results in increased microglial cell proliferation], in CA3 Region, Hippocampal (PMID 33823148)
- [Sarin co-treated with [Atropine co-treated with trimethylene-bis(4-hydroxyiminomethylpyridinium)]] results in increased microglial cell proliferation, in Frontal Lobe (PMID 33823148)
- [Sarin co-treated with [Atropine co-treated with trimethylene-bis(4-hydroxyiminomethylpyridinium)]] results in increased microglial cell proliferation, in Piriform Cortex (PMID 33823148)
- [Sarin co-treated with [Atropine co-treated with trimethylene-bis(4-hydroxyiminomethylpyridinium)]] results in increased microglial cell proliferation, in Thalamus (PMID 33823148)
- [Sarin co-treated with [Atropine co-treated with trimethylene-bis(4-hydroxyiminomethylpyridinium)]] results in increased microglial cell proliferation, in CA1 Region, Hippocampal (PMID 33823148)
- [Sarin co-treated with [Atropine co-treated with trimethylene-bis(4-hydroxyiminomethylpyridinium)]] results in increased microglial cell proliferation, in CA3 Region, Hippocampal (PMID 33823148)
- [Ketamine co-treated with Midazolam co-treated with Valproic Acid] inhibits the reaction [[Sarin co-treated with [Atropine co-treated with trimethylene-bis(4-hydroxyiminomethylpyridinium)]] results in decreased microtubule cytoskeleton organization], in Frontal Lobe (PMID 33823148)
- [Ketamine co-treated with Midazolam co-treated with Valproic Acid] inhibits the reaction [[Sarin co-treated with [Atropine co-treated with trimethylene-bis(4-hydroxyiminomethylpyridinium)]] results in decreased microtubule cytoskeleton organization], in Piriform Cortex (PMID 33823148)
- [Ketamine co-treated with Midazolam co-treated with Valproic Acid] inhibits the reaction [[Sarin co-treated with [Atropine co-treated with trimethylene-bis(4-hydroxyiminomethylpyridinium)]] results in decreased microtubule cytoskeleton organization], in Thalamus (PMID 33823148)
- [Ketamine co-treated with Midazolam co-treated with Valproic Acid] inhibits the reaction [[Sarin co-treated with [Atropine co-treated with trimethylene-bis(4-hydroxyiminomethylpyridinium)]] results in decreased microtubule cytoskeleton organization], in CA1 Region, Hippocampal (PMID 33823148)
- [Ketamine co-treated with Midazolam co-treated with Valproic Acid] inhibits the reaction [[Sarin co-treated with [Atropine co-treated with trimethylene-bis(4-hydroxyiminomethylpyridinium)]] results in decreased microtubule cytoskeleton organization], in CA3 Region, Hippocampal (PMID 33823148)
- Midazolam inhibits the reaction [[Sarin co-treated with [Atropine co-treated with trimethylene-bis(4-hydroxyiminomethylpyridinium)]] results in decreased microtubule cytoskeleton organization], in Frontal Lobe (PMID 33823148)
- Midazolam inhibits the reaction [[Sarin co-treated with [Atropine co-treated with trimethylene-bis(4-hydroxyiminomethylpyridinium)]] results in decreased microtubule cytoskeleton organization], in Piriform Cortex (PMID 33823148)
- Midazolam inhibits the reaction [[Sarin co-treated with [Atropine co-treated with trimethylene-bis(4-hydroxyiminomethylpyridinium)]] results in decreased microtubule cytoskeleton organization], in Thalamus (PMID 33823148)
- Midazolam inhibits the reaction [[Sarin co-treated with [Atropine co-treated with trimethylene-bis(4-hydroxyiminomethylpyridinium)]] results in decreased microtubule cytoskeleton organization], in CA1 Region, Hippocampal (PMID 33823148)
- Midazolam inhibits the reaction [[Sarin co-treated with [Atropine co-treated with trimethylene-bis(4-hydroxyiminomethylpyridinium)]] results in decreased microtubule cytoskeleton organization], in CA3 Region, Hippocampal (PMID 33823148)
- [Sarin co-treated with [Atropine co-treated with trimethylene-bis(4-hydroxyiminomethylpyridinium)]] results in decreased microtubule cytoskeleton organization, in Frontal Lobe (PMID 33823148)
- [Sarin co-treated with [Atropine co-treated with trimethylene-bis(4-hydroxyiminomethylpyridinium)]] results in decreased microtubule cytoskeleton organization, in Piriform Cortex (PMID 33823148)
- [Sarin co-treated with [Atropine co-treated with trimethylene-bis(4-hydroxyiminomethylpyridinium)]] results in decreased microtubule cytoskeleton organization, in Thalamus (PMID 33823148)
- [Sarin co-treated with [Atropine co-treated with trimethylene-bis(4-hydroxyiminomethylpyridinium)]] results in decreased microtubule cytoskeleton organization, in CA1 Region, Hippocampal (PMID 33823148)
- [Sarin co-treated with [Atropine co-treated with trimethylene-bis(4-hydroxyiminomethylpyridinium)]] results in decreased microtubule cytoskeleton organization, in CA3 Region, Hippocampal (PMID 33823148)
- [Ketamine co-treated with Midazolam co-treated with Valproic Acid] inhibits the reaction [[Sarin co-treated with [Atropine co-treated with trimethylene-bis(4-hydroxyiminomethylpyridinium)]] results in increased positive regulation of astrocyte activation], in Frontal Lobe (PMID 33823148)
- [Ketamine co-treated with Midazolam co-treated with Valproic Acid] inhibits the reaction [[Sarin co-treated with [Atropine co-treated with trimethylene-bis(4-hydroxyiminomethylpyridinium)]] results in increased positive regulation of astrocyte activation], in Piriform Cortex (PMID 33823148)
- [Ketamine co-treated with Midazolam co-treated with Valproic Acid] inhibits the reaction [[Sarin co-treated with [Atropine co-treated with trimethylene-bis(4-hydroxyiminomethylpyridinium)]] results in increased positive regulation of astrocyte activation], in Thalamus (PMID 33823148)
- [Ketamine co-treated with Midazolam co-treated with Valproic Acid] inhibits the reaction [[Sarin co-treated with [Atropine co-treated with trimethylene-bis(4-hydroxyiminomethylpyridinium)]] results in increased positive regulation of astrocyte activation], in CA1 Region, Hippocampal (PMID 33823148)
- [Ketamine co-treated with Midazolam co-treated with Valproic Acid] inhibits the reaction [[Sarin co-treated with [Atropine co-treated with trimethylene-bis(4-hydroxyiminomethylpyridinium)]] results in increased positive regulation of astrocyte activation], in CA3 Region, Hippocampal (PMID 33823148)
- [Sarin co-treated with [Atropine co-treated with trimethylene-bis(4-hydroxyiminomethylpyridinium)]] results in increased positive regulation of astrocyte activation, in Frontal Lobe (PMID 33823148)
- [Sarin co-treated with [Atropine co-treated with trimethylene-bis(4-hydroxyiminomethylpyridinium)]] results in increased positive regulation of astrocyte activation, in Piriform Cortex (PMID 33823148)
- [Sarin co-treated with [Atropine co-treated with trimethylene-bis(4-hydroxyiminomethylpyridinium)]] results in increased positive regulation of astrocyte activation, in Thalamus (PMID 33823148)
- [Sarin co-treated with [Atropine co-treated with trimethylene-bis(4-hydroxyiminomethylpyridinium)]] results in increased positive regulation of astrocyte activation, in CA1 Region, Hippocampal (PMID 33823148)
- [Sarin co-treated with [Atropine co-treated with trimethylene-bis(4-hydroxyiminomethylpyridinium)]] results in increased positive regulation of astrocyte activation, in CA3 Region, Hippocampal (PMID 33823148)
- [Ketamine co-treated with Midazolam co-treated with Valproic Acid] inhibits the reaction [[Sarin co-treated with [Atropine co-treated with trimethylene-bis(4-hydroxyiminomethylpyridinium)]] results in increased positive regulation of neuron death], in Frontal Lobe (PMID 33823148)
- [Ketamine co-treated with Midazolam co-treated with Valproic Acid] inhibits the reaction [[Sarin co-treated with [Atropine co-treated with trimethylene-bis(4-hydroxyiminomethylpyridinium)]] results in increased positive regulation of neuron death], in Piriform Cortex (PMID 33823148)
- [Ketamine co-treated with Midazolam co-treated with Valproic Acid] inhibits the reaction [[Sarin co-treated with [Atropine co-treated with trimethylene-bis(4-hydroxyiminomethylpyridinium)]] results in increased positive regulation of neuron death], in Thalamus (PMID 33823148)
- [Ketamine co-treated with Midazolam co-treated with Valproic Acid] inhibits the reaction [[Sarin co-treated with [Atropine co-treated with trimethylene-bis(4-hydroxyiminomethylpyridinium)]] results in increased positive regulation of neuron death], in CA1 Region, Hippocampal (PMID 33823148)
- [Ketamine co-treated with Midazolam co-treated with Valproic Acid] inhibits the reaction [[Sarin co-treated with [Atropine co-treated with trimethylene-bis(4-hydroxyiminomethylpyridinium)]] results in increased positive regulation of neuron death], in CA3 Region, Hippocampal (PMID 33823148)
- Midazolam inhibits the reaction [[Sarin co-treated with [Atropine co-treated with trimethylene-bis(4-hydroxyiminomethylpyridinium)]] results in increased positive regulation of neuron death], in Frontal Lobe (PMID 33823148)
- Midazolam inhibits the reaction [[Sarin co-treated with [Atropine co-treated with trimethylene-bis(4-hydroxyiminomethylpyridinium)]] results in increased positive regulation of neuron death], in Piriform Cortex (PMID 33823148)
- Midazolam inhibits the reaction [[Sarin co-treated with [Atropine co-treated with trimethylene-bis(4-hydroxyiminomethylpyridinium)]] results in increased positive regulation of neuron death], in Thalamus (PMID 33823148)
- Midazolam inhibits the reaction [[Sarin co-treated with [Atropine co-treated with trimethylene-bis(4-hydroxyiminomethylpyridinium)]] results in increased positive regulation of neuron death], in CA1 Region, Hippocampal (PMID 33823148)
- Midazolam inhibits the reaction [[Sarin co-treated with [Atropine co-treated with trimethylene-bis(4-hydroxyiminomethylpyridinium)]] results in increased positive regulation of neuron death], in CA3 Region, Hippocampal (PMID 33823148)
- [Sarin co-treated with [Atropine co-treated with trimethylene-bis(4-hydroxyiminomethylpyridinium)]] results in increased positive regulation of neuron death, in Frontal Lobe (PMID 33823148)
- [Sarin co-treated with [Atropine co-treated with trimethylene-bis(4-hydroxyiminomethylpyridinium)]] results in increased positive regulation of neuron death, in Piriform Cortex (PMID 33823148)
- [Sarin co-treated with [Atropine co-treated with trimethylene-bis(4-hydroxyiminomethylpyridinium)]] results in increased positive regulation of neuron death, in Thalamus (PMID 33823148)
- [Sarin co-treated with [Atropine co-treated with trimethylene-bis(4-hydroxyiminomethylpyridinium)]] results in increased positive regulation of neuron death, in CA1 Region, Hippocampal (PMID 33823148)
- [Sarin co-treated with [Atropine co-treated with trimethylene-bis(4-hydroxyiminomethylpyridinium)]] results in increased positive regulation of neuron death, in CA3 Region, Hippocampal (PMID 33823148)
- [Ketamine co-treated with Midazolam co-treated with Valproic Acid] inhibits the reaction [[Sarin co-treated with [Atropine co-treated with trimethylene-bis(4-hydroxyiminomethylpyridinium)]] results in increased prostaglandin production involved in inflammatory response], in Brain (PMID 33823148)
- [Ketamine co-treated with Midazolam co-treated with Valproic Acid] inhibits the reaction [[[Sarin co-treated with [Atropine co-treated with trimethylene-bis(4-hydroxyiminomethylpyridinium)]] results in increased prostaglandin production involved in inflammatory response] which results in increased abundance of Dinoprostone], in Brain (PMID 33823148)
- Midazolam inhibits the reaction [[Sarin co-treated with [Atropine co-treated with trimethylene-bis(4-hydroxyiminomethylpyridinium)]] results in increased prostaglandin production involved in inflammatory response], in Brain (PMID 33823148)
- Midazolam inhibits the reaction [[[Sarin co-treated with [Atropine co-treated with trimethylene-bis(4-hydroxyiminomethylpyridinium)]] results in increased prostaglandin production involved in inflammatory response] which results in increased abundance of Dinoprostone], in Brain (PMID 33823148)
- [Sarin co-treated with [Atropine co-treated with trimethylene-bis(4-hydroxyiminomethylpyridinium)]] results in increased prostaglandin production involved in inflammatory response, in Brain (PMID 33823148)
- [[Sarin co-treated with [Atropine co-treated with trimethylene-bis(4-hydroxyiminomethylpyridinium)]] results in increased prostaglandin production involved in inflammatory response] which results in increased abundance of Dinoprostone, in Brain (PMID 33823148)
- [Ketamine co-treated with Midazolam co-treated with Valproic Acid] inhibits the reaction [[Sarin co-treated with [Atropine co-treated with trimethylene-bis(4-hydroxyiminomethylpyridinium)]] results in decreased response to psychosocial stress] (PMID 33823148)
- Midazolam inhibits the reaction [[Sarin co-treated with [Atropine co-treated with trimethylene-bis(4-hydroxyiminomethylpyridinium)]] results in decreased response to psychosocial stress] (PMID 33823148)
- [Sarin co-treated with [Atropine co-treated with trimethylene-bis(4-hydroxyiminomethylpyridinium)]] results in decreased response to psychosocial stress (PMID 33823148)
- [Atropine co-treated with trimethylene-bis(4-hydroxyiminomethylpyridinium)] results in decreased response to toxic substance, in Tissues (PMID 33823148)
- [[Atropine co-treated with trimethylene-bis(4-hydroxyiminomethylpyridinium)] results in decreased response to toxic substance] which results in decreased susceptibility to Sarin, in Tissues (PMID 33823148)
